Compound: Endothelin-1
KEGG compound C16010

[Properties]
* Sequence: Cys Ser Cys Ser Ser Leu Met Asp Lys Glu Cys Val Tyr Phe Cys His Leu Asp Ile Ile Trp (Disulfide bridge: 1-15; 3-11)
* Type: Peptide
* Organism: Homo sapiens

[Classification]
* Compounds with biological roles > Hormones and transmitters > Peptide hormones > Endothelin
* Bioactive peptides > Cardiovascular peptides > Endothelin

[Cross-references]
* CAS: 123626-67-5
* PubChem: 47205321
* ChEBI: 80240
* NIKKAJI: J385.390J
